Pathway figure: Dysfunctional cellular mechanisms in PD
Paper: Convergent pathways in Parkinson’s disease. Marta Cherubini, et al. Cell Tissue Res. 2018;373(1):79-90. PMC6015598, Fig. 2
Text mining of the figure suggests these Homo sapiens genes: DNAJC13, DNAJC6, SNCA, GAK, ATG7, RAB1A, ATP13A2, TFEB, VPS35, LRRK2

Caption: Dysfunctional cellular mechanisms in PD. Convergent molecular mechanisms in protein homeostasis, intracellular trafficking, the autophagic/lysosomal pathway and calcium signaling in Parkinson’s. Aggregation of misfolded αSyn is responsible for ER stress and failure of autophagic pathways and sequestration of Hsc70 into the lysosome. Impairment of macroautophagy machinery is attributable to mutations in SNCA, Atg7, ATP13A2 and LRRK2. Association of αSyn transcription factor TFEB blocks TFEB translocation into the nucleus, hence impairing the expression of autophagy/lysosome-related genes. αSyn aggregates inhibit ER-Golgi vesicular transport by interaction with Rab1a and impair endosomal transport and fusion with lysosome by disrupting Rab7 function. PD-related mutations in DNAJC13, DNAJC6 and GAK induce perturbation in endosomal trafficking and disrupt clathrin mediated endocytocis. Parkinson’s-associated mutations lead to Ca2+ mishandling and Ca2+ dyshomeostasis through alteration of ER-mitochondrial tethering, reducing Ca2+ transport between organelles and a failure of intracellular buffering mechanisms. Sustained Cav channel opening underlies low intrinsic buffering capacity dopaminergic neurons leading to elevated Ca2+ influx
